Possible Homo sapiens genes, matched automatically to the figure's text: CSF3, TLR2, TLR4, CD19, BCR, SYK, CSF3R, ABCC4, GRB2, CFTR, RAC1, IRS1, PIK3CA, PIK3R6, PDK1, RAF1, BAD, RXRA, MYC, CCND1, MYB, BDNF, FOS, JUN, AMH
Possible Mus musculus genes, matched automatically to the figure's text: Csf3, Tlr2, Tlr4, Cd19, Bcr, Syk, Csf3r, ac, Abcc4, Grb2, Cftr, Rac1, gs, Gs, Irs1, Pik3ca, ras, Pik3r6, Pdk1, Raf1, Ad, Bad, Rxra, Myc, Ccnd1, Myb, Bdnf, Fos, Jun, Amh

Caption: Distribution of target proteins of CKI on the compressed BC pathway. The colors of the blanks represent different types of targets.
Paper: A System Pharmacology Model for Decoding the Synergistic Mechanisms of Compound Kushen Injection in Treating Breast Cancer. Yi Li, et al. Front Pharmacol. 2021;12:723147. PMC8660088, F6
Pathway figure: System Pharmacology Model for Decoding the Synergistic Mechanisms of Compound Kushen Injection in Treating Breast Cancer
